Receptor: TPO
Organism: Homo sapiens
Protein name: Thyroid peroxidase

Ligands in cell-cell communication lists:
- TG (Thyroglobulin): listed by CellTalkDB, LIANA consensus, NicheNet v2; PMID 28153798